A KEGG ortholog group

Pathways:
* Calcium signaling pathway (map04020)
* cAMP signaling pathway (map04024)
* Neuroactive ligand-receptor interaction (map04080)
* Regulation of lipolysis in adipocytes (map04923)
* Human cytomegalovirus infection (map05163)
* Pathways in cancer (map05200)

Functional classification:
* KEGG Orthology (KO) > Brite Hierarchies > Protein families: signaling and cellular processes > G protein-coupled receptors
* G protein-coupled receptors > Rhodopsin family > Lipid > Prostaglandin

Name of this ortholog: prostaglandin E receptor 3
KEGG ortholog K04260
Symbol: PTGER3

Genes in model organisms:
* Homo sapiens (human): PTGER3
* Mus musculus (house mouse): Ptger3
* Rattus norvegicus (rat): Ptger3
* Danio rerio (zebrafish): ptger3

Cross-references:
* GO: 0004957

References:
* Kotelevets L et al. A new mRNA splice variant coding for the human EP3-I receptor isoform. Prostaglandins Leukot Essent Fatty Acids 77:195-201 (2007) doi:10.1016/j.plefa.2007.09.005
